Pathway figure: Innate immune and inflammatory responses to SARS-CoV-2: Implications for COVID-19
Paper: Innate immune and inflammatory responses to SARS-CoV-2: Implications for COVID-19. Shea A. Lowery, et al. Cell Host Microbe. 2021 Jul 14;29(7):1052-1062. PMC8126603, F2
Automatic matches of the figure's words to Homo sapiens gene names (unchecked): TLR3, TLR7, MYD88, MAVS, IRF3, TBK1, IRF7, AN, STAT1, STAT2, IRF9, RAE1, NUP98
Automatic matches of the figure's words to Mus musculus gene names (unchecked): Tlr3, Tlr7, Myd88, Mavs, Irf3, Tbk1, Irf7, Stat1, Stat2, Irf9, Rae1, Nup98

Caption: Innate immune antagonism by SARS-CoV-2 proteinsCoronavirus replication occurs in double-membraned vesicles (DMVs), which can shield viral RNA (ssRNA and dsRNA) from recognition by PRRs such as TLR3, TLR7, RIG-I, and MDA5. These PRRs activate adaptors TRIF and MyD88 downstream of TLRs, and MAVS and TBK1 downstream of RIG-I and MDA5 beginning at the interferon production pathway. Activation of IRF3, IRF7, or NFκB results in their nuclear translocation and in the transcriptional activation of immune genes including inflammatory cytokines and IFN. The dotted line represents the transition to IFN signaling beginning with IFN-I binding IFNAR to initiate JAK/STAT signaling and formation of the ISGF3 complex STAT1/STAT2/IRF9, which translocates into the nucleus to activate ISRE transcription. SARS-CoV-2-encoded proteins (red) inhibit multiple aspects of these pathways, resulting in decreased IFN and altered proinflammatory cytokine expression. Many of the SARS-CoV-2 IFN antagonists have been identified by overexpression assays in vitro, and thus await in vivo confirmation of their role in the virus’s replication and pathogenesis (black).
